Data on one enzyme class from the literature (BRENDA)
Substrates and products in Mus musculus: acyl-CoA + 1-alkyl-sn-glycero-3-phosphocholine -> CoA + 2-acyl-1-alkyl-sn-glycero-3-phosphocholine (stereospecific, unsaturated acyl-CoA preferred over saturated species; product: i.e. plasmanylcholine) [Choy 1992, Waku 1970]; acyl-CoA + 1-alkyl-sn-glycero-3-phosphocholine -> CoA + 2-acyl-1-alkyl-sn-glycero-3-phosphocholine (i.e. lysophospholipid or lysoPAF; product: i.e. plasmanylcholine) [Choy 1992]; arachidonoyl-CoA + 1-alkyl-sn-glycero-3-phosphocholine -> CoA + 2-arachidonoyl-1-alkyl-sn-glycero-3-phosphocholine (Ehrlich ascites tumor cells) [Choy 1992]; linolenoyl-CoA + 1-alkyl-sn-glycero-3-phosphocholine -> CoA + 2-linolenoyl-1-alkyl-sn-glycero-3-phosphocholine [Choy 1992, Waku 1970]; linoleoyl-CoA + 1-alkyl-sn-glycero-3-phosphocholine -> CoA + 2-linoleoyl-1-alkyl-sn-glycero-3-phosphocholine [Choy 1992, Waku 1970]; acyl-CoA + 1-alkyl-sn-glycero-3-phosphocholine -> CoA + 2-acyl-1-alkyl-sn-glycero-3-phosphocholine [Waku 1977, Waku 1972]; arachidonoyl-CoA + 1-alkyl-sn-glycero-3-phosphocholine -> CoA + 2-arachidonoyl-1-alkyl-sn-glycero-3-phosphocholine (specific for polyunsaturated fatty acids) [Waku 1977]; linolenoyl-CoA + 1-alkyl-sn-glycero-3-phosphocholine -> CoA + 2-linolenoyl-1-alkyl-sn-glycero-3-phosphocholine (specific for polyunsaturated fatty acids) [Waku 1977]; linoleoyl-CoA + 1-alkyl-sn-glycero-3-phosphocholine -> CoA + 2-linoleoyl-1-alkyl-sn-glycero-3-phosphocholine (preferred acyl-donor, specific for polyunsaturated fatty acids, no activity with palmitoyl-CoA, stearoyl-CoA and oleoyl-CoA) [Waku 1977, Waku 1972]
Localisation in Mus musculus: microsome (Ehrlich ascites tumor cells) [Waku 1972]
Source tissue in Mus musculus: Ehrlich ascites carcinoma cell [Choy 1992, Waku 1977, Waku 1972]; hematopoietic cell [Choy 1992]; muscle [Choy 1992, Waku 1970]
Temperature optimum in Mus musculus: 25 °C (assay at) [Choy 1992]
Substrates and products in Oryctolagus cuniculus: acyl-CoA + 1-alkyl-sn-glycero-3-phosphocholine -> CoA + 2-acyl-1-alkyl-sn-glycero-3-phosphocholine (stereospecific, unsaturated acyl-CoA preferred over saturated species; product: i.e. plasmanylcholine) [Choy 1992, Waku 1970]; acyl-CoA + 1-alkyl-sn-glycero-3-phosphocholine -> CoA + 2-acyl-1-alkyl-sn-glycero-3-phosphocholine (i.e. lysophospholipid or lysoPAF; product: i.e. plasmanylcholine) [Choy 1992]; linolenoyl-CoA + 1-alkyl-sn-glycero-3-phosphocholine -> CoA + 2-linolenoyl-1-alkyl-sn-glycero-3-phosphocholine [Choy 1992, Waku 1970]; linoleoyl-CoA + 1-alkyl-sn-glycero-3-phosphocholine -> CoA + 2-linoleoyl-1-alkyl-sn-glycero-3-phosphocholine [Choy 1992, Waku 1970]
Metals and ions in Oryctolagus cuniculus: no cation requirement [Choy 1992]
Specific activity in Oryctolagus cuniculus: 0.00046 µmol/min/mg [Choy 1992]
Localisation in Oryctolagus cuniculus: sarcoplasmic reticulum [Choy 1992]
Source tissue in Oryctolagus cuniculus: hematopoietic cell [Choy 1992]; muscle [Choy 1992]; muscle (hind legs and back) [Waku 1970]
pH optimum in Oryctolagus cuniculus: 7-8 [Choy 1992]
Temperature optimum in Oryctolagus cuniculus: 25 °C (assay at) [Choy 1992]
Substrates and products in Homo sapiens: acyl-CoA + 1-alkyl-sn-glycero-3-phosphocholine -> CoA + 2-acyl-1-alkyl-sn-glycero-3-phosphocholine [Waku 1970]
Localisation in Homo sapiens: membrane [Waku 1970]
Source tissue in Homo sapiens: erythrocyte (low activity) [Waku 1970]

Enzyme: EC 2.3.1.63: 1-alkylglycerophosphocholine O-acyltransferase.
KEGG pathways: Ether lipid metabolism
Protein in Mus musculus: studied in [Choy 1992, Waku 1977, Waku 1970, Waku 1972]
Protein in Oryctolagus cuniculus: studied in [Choy 1992, Waku 1970]
Protein in Homo sapiens: studied in [Waku 1970]
Protein in no activity in Rattus norvegicus: liver microsomes [Waku 1970]

References:
[Choy 1992] Choy, P.C.; McMaster, C.R. 1-Alkyl- and 1-alkenylglycerophosphocholine acyltransferases (1992), Methods Enzymol., 209, 86-92.
[Waku 1977] Waku, K.; Nakazawa, Y. Regulation of the fatty acid composition of alkyl ether phospholipid in Ehrlich ascites tumor cells. The substrate specificities of 1-O-alkylglycerol 3-phosphate and 1-O-alkylglycero-3-phosphocholine acyltransferases (1977), J. Biochem., 82, 1779-1784.
[Waku 1970] Waku, K.; Nakazawa, Y. Acyltransferase activity to 1-O-alkyl-glycero-3-phosphorylcholine in sarcoplasmic reticulum (1970), J. Biochem., 68, 459-466.
[Waku 1972] Waku, K.; Nakazawa, Y. Acyltransferae activity to 1-acyl-, 1-O-alkenyl-, and 1-O-alkyl-glycero-3-phosphorylcholine in Ehrlich ascites tumor cells (1972), J. Biochem., 72, 495-497.